MEIS1
Organism: Homo sapiens

Complexes listed under this subunit:
1. MEIS1, HOXB13 [PDB; PDB:5ego]
2. MEIS1 x2, DLX3 x2 [PDB; PDB:4xrs]